Text mining of the figure suggests these Homo sapiens genes: KIN, GPI, GRAP, GAPDH, PGK2

Caption: Human erythrocyte metabolism modeled using detailed enzyme rate equations. The enzyme rate equations are described in []. (a) The reaction scheme for the glycolytic pathway, and (b) the first rate equation used in the model of the glycolytic pathway for hexokinase; many of the other enzyme rate equations are of similar complexity to this.
Paper: Models of the human metabolic network: aiming to reconcile metabolomics and genomics. Philip W Kuchel. Genome Med. 2010;2(7):46-46. PMC2923738, Figure 4
Pathway figure: Human erythrocyte metabolism modeled using detailed enzyme rate equations
